1-deoxy-D-xylulose-5-phosphate synthase (gene DXS, UniProt A7I2V7, HMDBP13188); also called 1-deoxyxylulose-5-phosphate synthase, DXP synthase, DXPS

Organism: Campylobacter hominis ATCC BAA-381
EC: 2.2.1.7
Specific function: Catalyzes the acyloin condensation reaction between C atoms 2 and 3 of pyruvate and glyceraldehyde 3-phosphate to yield 1-deoxy-D-xylulose-5-phosphate (DXP).
Domains: Transket_pyr (PF02779), Transketolase_C (PF02780), DXP_synthase_N (PF13292)

Pathways
1-deoxy-D-xylulose 5-phosphate biosynthesis; Biosynthesis of secondary metabolites (map01110); Terpenoid backbone biosynthesis (map00900); Thiamine metabolism (map00730)

Gene Ontology
Biological process: terpenoid biosynthetic process; thiamine biosynthetic process; 1-deoxy-D-xylulose 5-phosphate biosynthetic process
Molecular function: magnesium ion binding; thiamine pyrophosphate binding; 1-deoxy-D-xylulose-5-phosphate synthase activity